EC 2.5.1.136: 2-acylphloroglucinol 4-prenyltransferase

Reaction catalysed:
- a 2-acylphloroglucinol + dimethylallyl diphosphate = a 2-acyl-4-prenylphloroglucinol + diphosphate
Other names: aromatic prenyltransferase
Comments:
- The enzyme, characterized from hop (Humulus lupulus), acts on phlorisovalerophenone, phlormethylbutanophenone, and phlorisobutanophenone during the synthesis of bitter acids.
- It also acts with much lower activity on naringenin chalcone.
- Forms a complex with EC 2.5.1.137 which catalyzes additional prenylation reactions.
Class: Transferases (EC 2.-.-.-) > Transferring alkyl or aryl groups, other than methyl groups (EC 2.5.-.-) > Transferring alkyl or aryl groups, other than methyl groups (EC 2.5.1.-)
Rhea reactions: a 2-acylphloroglucinol + dimethylallyl diphosphate = a 2-acyl-4-prenylphloroglucinol + diphosphate (RHEA:51752); phlorisovalerophenone + dimethylallyl diphosphate = 4-prenylphlorisovalerophenone + diphosphate (RHEA:51764); 2-methyl-1-(2,4,6-trihydroxyphenyl)butan-1-one + dimethylallyl diphosphate = 4-prenylphlormethylbutanophenone + diphosphate (RHEA:51768); phlorisobutanophenone + dimethylallyl diphosphate = 4-prenylphlorisobutanophenone + diphosphate (RHEA:51772); 2',4,4',6'-tetrahydroxychalcone + dimethylallyl diphosphate = desmethylxanthohumol + diphosphate (RHEA:51876)
Cofactors recorded on its proteins: Mg(2+) (2)
Pathways recorded on its proteins:
- Secondary metabolite biosynthesis (2)

Swiss-Prot proteins (2 in 1 organisms):
- Humulus lupulus (European hop): PT1L (A0A0B5A051), E5RP65
